EC 3.1.4.61: cyclic 2,3-diphosphoglycerate hydrolase (BRENDA)

van Alebeek, G.; Kreuwels, M.; Keltjens, J.; Vogels, G. Methanobacterium thermoautotrophicum (strain DELTAH) contains a membrane-bound cyclic 2,3-diphosphoglycerate hydrolase (1994), Arch. Microbiol., 161, 514-520 .
Organisms: Methanothermobacter thermautotrophicus, Methanothermobacter thermautotrophicus DELTAH, Methanothermobacter thermautotrophicus DSM 1053
Natural substrates and products: cyclic 2,3-bisphosphoglycerate + H2O -> 2,3-diphosphoglycerate [Methanothermobacter thermautotrophicus, Methanothermobacter thermautotrophicus DSM 1053, Methanothermobacter thermautotrophicus DELTAH]
Substrates and products: hydrolysis of cDPG occurs under nitrogen or hydrogen atmosphere [Methanothermobacter thermautotrophicus, Methanothermobacter thermautotrophicus DSM 1053, Methanothermobacter thermautotrophicus DELTAH]
Metals and ions: Co2+ (dependent on) [Methanothermobacter thermautotrophicus]; Mn2+ (can replace Co2+ to 38%) [Methanothermobacter thermautotrophicus]; no activity with Mg2+, Ca2+, and Zn2+ [Methanothermobacter thermautotrophicus]; Ni2+ (can replace Co2+ to 71%) [Methanothermobacter thermautotrophicus]
Inhibitors (-): EDTA (complete inhibition at 1 mM, the activity can be restored by addition of 2 mM Co2+) [Methanothermobacter thermautotrophicus]; KCl (50% inhibition at 0.2 M, 90% at 1 M) [Methanothermobacter thermautotrophicus]; O2 (complete inhibition) [Methanothermobacter thermautotrophicus]; phosphate (50% inhibition at 0.6-0.7 mM) [Methanothermobacter thermautotrophicus]
KM: Michaelis-Menten kinetics determined with the single substrate model [Methanothermobacter thermautotrophicus]; 59 mM for cyclic 2,3-bisphosphoglycerate (pH 6.0, 60°C) [Methanothermobacter thermautotrophicus]
Specific activity: 30.5 µmol/min/mg (purified native enzyme, in presence of Co2+, pH 6.0, 60°C) [Methanothermobacter thermautotrophicus]
Function: metabolism (cDPG biosynthesis and hydrolysis is related to the intermediary cell carbon (C3-)metabolism in Methanobacterium thermoautotrophicum. cDPG is synthesized from 2-phosphoglycerate (2-PG) in two subsequent ATP-dependent reactions by cDPG synthase (EC 6.5.1.9). In the intermediary cell carbon metabolism of methanogenic bacteria 2-PG is produced via phosphoenolpyruvate (PEP) from pyruvate, cDPG hydrolysis occurs by the hydrolysis of the diphosphate bonding, followed by the dephosphorylation of 2,3-DPG into phosphoglycerate (3-PG). 2-PG and 3-PG are interconverted by the action of phosphoglycerate mutase) [Methanothermobacter thermautotrophicus]; physiological function (the function of cDPG may be multiple, cDPG has been suggested to act in storage of energy, phosphorous, or cell carbon. Furthermore, cDPG may play a role in thermostabilization of proteins in extremely thermophilic archaebacteria) [Methanothermobacter thermautotrophicus]
Localisation: membrane [Methanothermobacter thermautotrophicus]; a membrane-bound cDPG hydrolase is described in the organism. The properties of this isozyme differ very much from the soluble isozyme [Methanothermobacter thermautotrophicus]
Subunits: x * 33000, SDS-PAGE [Methanothermobacter thermautotrophicus]
pH optimum: 6 [Methanothermobacter thermautotrophicus]
Temperature optimum: 60 °C [Methanothermobacter thermautotrophicus]
Purification: native membrane-bound isozyme 27.2fold by ultracentrifugation (3 steps), solubilization through treatment with 25 mM CHAPS, followed by anion exchange and hydrophobic interaction chromatography, Ba2+ salt precipitation, washing with 60% acetone, and cation exchange chromatography [Methanothermobacter thermautotrophicus]
Names used: cDPG hydrolase [Methanothermobacter thermautotrophicus]

van Alebeek, G.; Tafazzul, G.; Kreuwels, M.; Keltjens, J.; Vogels, G. Cyclic 2,3-diphosphoglycerate metabolism in Methanobacterium thermoautotrophicum (strain DELTAH) characterization of the synthetase reaction (1994), Arch. Microbiol., 162, 193-198 .
Organisms: Methanothermobacter thermautotrophicus, Methanothermobacter thermautotrophicus DELTAH, Methanothermobacter thermautotrophicus DSM 1053
Natural substrates and products: cyclic 2,3-bisphosphoglycerate + H2O -> 2,3-diphosphoglycerate [Methanothermobacter thermautotrophicus, Methanothermobacter thermautotrophicus DSM 1053, Methanothermobacter thermautotrophicus DELTAH]
Metals and ions: Co2+ (required for activation) [Methanothermobacter thermautotrophicus]
Activators (+): activation of the cDPG hydrolase is required in contrast to the cDPG synthase [Methanothermobacter thermautotrophicus]
Inhibitors (-): K+ (at high concentrations) [Methanothermobacter thermautotrophicus]; O2 [Methanothermobacter thermautotrophicus]; phosphate [Methanothermobacter thermautotrophicus]
Function: metabolism (cDPG synthesis and hydrolysis in methanogenic bacteria are catalyzed by two different enzymes: cyclic 2,3-diphosphoglycerate (cDPG) synthetase and cDPG hydrolase. The hydrolase catalyzes the hydrolysis of cyclic 2,3-bisphosphoglycerate to 2,3-diphosphoglycerate. The reverse reaction is catalyzed by cDPG synthetase in an ATP-dependent manner. The routes of cDPG biosynthesis and degradation are interconnected) [Methanothermobacter thermautotrophicus]
Localisation: membrane (bound) [Methanothermobacter thermautotrophicus]
Names used: cDPG hydrolase [Methanothermobacter thermautotrophicus]